Terpenoid biosynthesis in Nicotiana alata (Winged tobacco) (Persian tobacco)

Class: Secondary metabolite biosynthesis

Member: Terpineol synthase, chloroplastic, gene TER, UniProt H6WZF2, EC 4.2.3.111, 4.2.3.108, 4.2.3.15, 4.2.3.-
  (2E)-geranyl diphosphate + H2O => (S)-alpha-terpineol + diphosphate [RHEA:32551] PMID:21527560
  (2E)-geranyl diphosphate => sabinene + diphosphate [RHEA:68636] PMID:21527560
  (2E)-geranyl diphosphate => beta-myrcene + diphosphate [RHEA:16965] PMID:21527560
  (2E)-geranyl diphosphate => limonene + diphosphate [RHEA:68640] PMID:21527560
  (2E)-geranyl diphosphate + H2O => 1,8-cineole + diphosphate [RHEA:32543] PMID:21527560
  Cofactors: Mg(2+), Mn(2+)
  Location: Plastid, chloroplast
  Function: Monoterpene synthase (TPS) involved in the biosynthesis of monoterpene natural products of the 'cineole cassette', volatile compounds present in floral scent (PubMed:21527560). Catalyzes the conversion of (2E)-geranyl diphosphate (GPP) into alpha-terpineol and, as minor products, sabinene, beta-myrcene, limonene and 1,8-cineole (PubMed:21527560).
  Evidence for the pathway: experimental (PMID:21527560)
